Sodium succinate dibasic hexahydrate (cpd30652) in ModelSEED biochemistry

Formed in:
- Sodium succinate dibasic hexahydrate [inside] <=> Sodium succinate dibasic hexahydrate [outside] (rxn39184)